# UGT2B17, UDP glucuronosyltransferase 2 family, polypeptide B17 (Homo sapiens)

Lipid-related gene in the LIPID MAPS Proteome Database (LMP002739). Gene ID 7367. UniProt O75795.

Synonyms: BMND12; UDPGT2B17
Alternate names: UDP-glucuronosyltransferase 2B17; C19-steroid-specific UDPGT; UDP glycosyltransferase 2 family, member B17; UDP-glucuronyltransferase, family 2, beta-17; C19-steroid-specific UDP-glucuronosyltransferase
Map Location: 4q13
EC Number: 2.4.1.17
Summary: This gene encodes a member of the uridine diphosphoglucuronosyltransferase protein family. The encoded enzyme catalyzes the transfer of glucuronic acid from uridine diphosphoglucuronic acid to a diverse array of substrates including steroid hormones and lipid-soluble drugs. This process, known as glucuronidation, is an intermediate step in the metabolism of steroids. Copy number variation in this gene is associated with susceptibility to osteoporosis.[provided by RefSeq, Apr 2010]
Catalytic Activity: UDP-glucuronate + acceptor = UDP + acceptor beta-D-glucuronoside.
Function: UDPGT is of major importance in the conjugation and subsequent elimination of potentially toxic xenobiotics and endogenous compounds. The major substrates of this isozyme are eugenol > 4-methylumbelliferone > dihydrotestosterone (DHT) > androstane-3-alpha,17-beta-diol (3-alpha-diol) > testosterone > androsterone (ADT).
Similarity: Belongs to the UDP-glycosyltransferase family.
Subcellular Location: Microsome membrane ; Single- pass membrane protein . Endoplasmic reticulum membrane ; Single-pass membrane protein .
Tissue Specificity: Expressed in various tissues including the liver, kidney, testis, uterus, placenta, mammary gland, adrenal gland, skin and prostate.
KEGG pathways: Chemical carcinogenesis; Steroid hormone biosynthesis
GO function: glucuronosyltransferase activity (IDA)
GO process: cellular glucuronidation (IDA); steroid metabolic process (TAS)
GO component: endoplasmic reticulum (IEA); integral component of membrane (IEA); membrane (TAS)
Domains: UDP-glucuronosyl/UDP-glucosyltransferase